Reaction: Enzyme-Glutathione-Phosphate-Spermidine complex (MNXM163373) + glutathione (MNXM490899) = Enzyme-Glutathione-Phosphate-Spermidine-Glutathione-complex (MNXM167690)
Not balanced or not checked.
Compounds:
- Enzyme-Glutathione-Phosphate-Spermidine complex (MNXM163373; sabiorkM:29795)
- glutathione (MNXM490899; chebi:57925), C10H16N3O6S, charge -1, SMILES [NH3+][C@@H](CCC(=O)N[C@@H](CS)C(=O)NCC(=O)[O-])C(=O)[O-]
- Enzyme-Glutathione-Phosphate-Spermidine-Glutathione-complex (MNXM167690; sabiorkM:29794)

The same reaction in each source database:
- SABIO-RK: Reduced glutathione + Enzyme-Glutathione-Phosphate-Spermidine complex = Enzyme-Glutathione-Phosphate-Spermidine-Glutathione-complex

Names: trypanothione synthase
EC numbers: 6.3.1.9 (trypanothione synthase)
Source identifiers: SABIO-RK 14038
MetaNetX MNXR132566
